Aminoacyl-tRNA (cpd12665) in ModelSEED biochemistry

formula C17H26NO17P2R4, charge -1, mass 581.0

KEGG C05156

Consumed in:
- Phosphatidylglycerol + Aminoacyl-tRNA <=> tRNA + Aminoacyl-phosphatidylglycerol (rxn06763)
- Peptidyl-tRNA + Aminoacyl-tRNA <=> H+ + tRNA + Peptidyl-aminoacyl-tRNA (rxn06764, EC 2.3.2.12)